Organism: Arabidopsis thaliana
Assembly: Heterotetramer

Components:
myo-inositol hexakisphosphate (CHEBI:17401), 1 copy
zinc(2+) (CHEBI:29105), 3 copies
TIR1 (Protein TRANSPORT INHIBITOR RESPONSE 1, UniProt Q570C0), 1 copy
CUL1 (Cullin-1, UniProt Q94AH6), 1 copy
RBX1B (RING-box protein 1b, UniProt Q9M2B0), 1 copy
ASK18 (SKP1-like protein 18, UniProt Q9SY65), 1 copy

Ligands: indole-3-acetic acid (IAA) (CHEBI:16411)
EC: 2.3.2.27
Evidence: biological system reconstruction evidence based on inference from background scientific knowledge used in manual assertion (ECO:0005547)
References: PMID 21554755, PMID 17410169

Complex: SCF(TIR1) ubiquitin ligase complex, variant CUL1-RBX1B-ASK18
Complex Portal accession: CPX-1552
Also called: CRL1 complex; Cullin-RING Ligase 1 complex; Cullin-RING ubiquitin Ligase 1 complex; Cullin-Really Interesting New Gene E3 Ligase 1; Cullin-RING E3 ubiquitin ligase 1; SCF-TIR1 ubiquitin-ligase complex

SCF-TIR1 is a member of the SCF (Skp1-Cullin-F-box) E3 ubiquitin ligase family, which catalyse the last step of ubiquitination cascade, promoting transfer of ubiquitin from an E2 enzyme to form a covalent bond with a substrate lysine. It perceives auxin signal and degrades Aux/IAA transcription repressors.

Properties: CUL1 is elongated and functions as a scaffold in the complex. ASK18 binds to the N-terminal region of CUL1 and acts as an adapter recruiting the F-box protein TIR1 which binds to indole-3-acetic acid (IAA) and the substrate, Aux/IAA transcription repressors. RBX1B binds to the C-terminal cullin-homology domain of CUL1 and recruits E2 enzyme. The leucine-rich repeat domain of TIR1 contains an inositol hexakisphosphate co-factor and recognizes auxin and the Aux/IAA polypeptide substrate through a single surface pocket. Anchored to the base of the TIR1 pocket, auxin binds to a partially promiscuous site. Docked on top of auxin, the Aux/IAA substrate peptide occupies the rest of the TIR1 pocket and completely encloses the hormone-binding site. By filling in a hydrophobic cavity at the protein interface, auxin enhances the TIR1-substrate interactions by acting as a molecular glue.

Gene Ontology: response to auxin (GO:0009733); SCF ubiquitin ligase complex (GO:0019005); auxin-activated signaling pathway (GO:0009734)